Reactions and enzymes of one metabolic pathway
- alliin lyase (EC 4.4.1.4): homoisoalliin = (E)-but-1-en-1-SO-peroxol + 2-aminoprop-2-enoate
   note: natural substrates
   ids: MetaCyc RXN-12632
- lachrymatory-factor synthase (EC 5.3.99.12): (E)-but-1-en-1-SO-peroxol = (Z)-butanethial oxide
   note: natural substrates
   ids: MetaCyc RXN-12633
Gene names in square brackets are Swiss-Prot proteins with that EC number.

Pathway: (Z)-butanethial-S-oxide biosynthesis (MetaCyc pathway; reactions matched in BKMS-react)